A drug

[Properties]
  Formula: C211H256N76O119P19S19. 19Na
  Exact mass: 7390.4081
  Mol weight: 7395.32
  Type: Antisense oligonucleotide

[Efficacy]
  Translation inhibitor

[Targets]
  DMD (pre-mRNA exon51)

This drug is Drisapersen sodium (JAN/USAN).
KEGG drug D10115

[Classification]
  Anatomical Therapeutic Chemical (ATC) classification > M MUSCULO-SKELETAL SYSTEM > M09 OTHER DRUGS FOR DISORDERS OF THE MUSCULO-SKELETAL SYSTEM > M09A OTHER DRUGS FOR DISORDERS OF THE MUSCULO-SKELETAL SYSTEM > M09AX Other drugs for disorders of the musculo-skeletal system > M09AX04 Drisapersen
  Target-based classification of drugs > Not elsewhere classified > Cellular process > Cytoskeleton > DMD

[Comment]
  Treatment of Duchenne muscular dystrophy
  ATC code: M09AX04
  Chemical structure group: DG01887

[Cross-references]
  CAS: 1181666-20-5
  PubChem: 135626833
